Reaction: 3-cyano-L-alanine + hydrogen sulfide + H(+) = D-cysteine + hydrogen cyanide
Mass and charge balanced.
Compounds:
- 3-cyano-L-alanine (MNXM1105116; chebi:77860), C4H6N2O2, charge 0, SMILES N#CC[C@H]([NH3+])C(=O)[O-]
- hydrogen sulfide (MNXM1366460; chebi:29919), HS, charge -1, SMILES [H][S-]
- H(+) (MNXM1; mnx:PROTON), H, charge 1, SMILES [H+]
- D-cysteine (MNXM2112; chebi:35236), C3H7NO2S, charge 0, SMILES [NH3+][C@H](CS)C(=O)[O-]
- hydrogen cyanide (MNXM727657; chebi:18407), CHN, charge 0, SMILES [H]C#N

The same reaction in each source database:
- ModelSEED: HCN + D-Cysteine = H+ + H2S + L-3-Cyanoalanine

Names: Cysteine hydrogen-sulfide-lyase (adding HCN); R02846; L-3-cyanoalanine synthase
EC numbers: 4.4.1.9 (L-3-cyanoalanine synthase)
Source identifiers: ModelSEED rxn15370
MetaNetX MNXR173316
